Organism: Saccharomyces cerevisiae S288C
Source: CYC2008 curated catalogue

Subunits:
GAL4
GAL80

Method: Reconstituted Complex
References: PMID 11179228

Complex: GAL4p/GAL80p complex